Tropisetron
Mus musculus, Comparative Toxicogenomics Database, MeSH D000077526

Tropisetron results in increased expression of protein modified form:
- Casp3 (PMID 34654991)

Interactions in context:
- Paclitaxel inhibits the reaction [Tropisetron results in increased expression of CASP3 protein modified form] (PMID 34654991)
- Tropisetron inhibits the reaction [Dextran Sulfate results in increased expression of MPO protein] (PMID 25837923)
- [Paclitaxel co-treated with Tropisetron] results in decreased expression of RELA protein (PMID 34654991)

Effects on cell and tissue processes:
- Tropisetron results in increased apoptotic nuclear changes, in Melanocytes, Cell Line, Tumor (PMID 34654991)
- Tropisetron affects cytoplasmic microtubule organization, in Melanocytes, Cell Line, Tumor (PMID 34654991)
- Tropisetron promotes the reaction [Paclitaxel results in increased negative regulation of cell population proliferation], in Melanocytes, Cell Line, Tumor (PMID 34654991)
- Tropisetron results in increased negative regulation of cell population proliferation, in Melanocytes, Cell Line, Tumor (PMID 34654991)
- Tropisetron results in increased negative regulation of G0 to G1 transition, in Melanocytes, Cell Line, Tumor (PMID 34654991)
- Tropisetron promotes the reaction [Paclitaxel results in increased negative regulation of mitochondrial membrane potential], in Melanocytes, Cell Line, Tumor (PMID 34654991)
- Tropisetron results in increased negative regulation of mitochondrial membrane potential, in Melanocytes, Cell Line, Tumor (PMID 34654991)
- [Tropisetron results in increased regulation of cellular response to drug] which results in increased positive regulation of apoptotic process, in Melanocytes, Cell Line, Tumor (PMID 34654991)
- [Tropisetron results in increased regulation of cellular response to drug] which results in increased positive regulation of cytosolic calcium ion concentration, in Melanocytes, Cell Line, Tumor (PMID 34654991)
- [Paclitaxel co-treated with Tropisetron] results in increased positive regulation of ERK1 and ERK2 cascade, in Melanocytes, Cell Line, Tumor (PMID 34654991)
- Tropisetron results in increased positive regulation of ERK1 and ERK2 cascade, in Melanocytes, Cell Line, Tumor (PMID 34654991)
- [methyllycaconitine results in decreased positive regulation of response to drug] which results in decreased susceptibility to Tropisetron, in Colon, Intestinal Mucosa (PMID 25837923)
- Tropisetron results in increased regulation of cellular response to drug, in Melanocytes, Cell Line, Tumor (PMID 34654991)
